PATZ1: pathway-derived functional interactions
Reactome functional interaction network. Organism: Homo sapiens.

- PATZ1 inhibits (-) and is acted on by [activation, inhibition] AR.